A drug

Efficacy
  Dialysis solution

Name of this drug: Icodextrin (JAN/USAN/INN)
KEGG drug D03266
Also called: Extraneal (TN)

Classification
  New drug approvals in the USA [br08319.html] > New molecular entities and new therapeutic biological products
  New drug approvals in the USA, Europe and Japan [br08328.html] > Approval dates by FDA, EMA and PMDA

Comment
  The osmotic agent in a peritoneal dialysis solution

Cross-references
  CAS: 337376-15-5
  PubChem: 17397419
  » Japanese version   » Back
